Regulon: IlvY regulon
Species: Klebsiella pneumoniae subsp. pneumoniae MGH 78578
Database: RegPrecise 3
Biological process: Branched-chain amino acid biosynthesis
Effector: 2-Acetolactate
Regulator family: LysR
Regulator locus tag: KPN_04272
Regulog: IlvY - Enterobacteriales
Regulator type: Transcription factor
Regulation mode: repressor (activator)
Size: 2 genes in 2 operons
Method: comparative genomics reconstruction; positions are relative to the first gene's start codon

Regulated operons:
Operon ilvY
  Sites: ATTGCGGAAATTGATAT at -70 (score 4.7); GTTGCATTTTATGAAAT at -39 (score 4.9)
  ilvY (KPN_04272): transcriptional activator IlvY
Operon ilvC
  Sites: ATTTCATAAAATGCAAC at -130 (score 4.9); ATATCAATTTCCGCAAT at -99 (score 4.7)
  ilvC (KPN_04273): ketol-acid reductoisomerase
